Caption: Lysosome serves as a cellular degradative endpoint. Multiple vesicle trafficking processes terminate at lysosomes through oncoming vesicle fusion, including autophagy, endocytosis, LC3-associated endocytosis, phagocytosis and crinophagy. Few other processes such as microautophagy and chaperone-mediated autophagy (CMA) directly capture cargo without vesicle fusion. A list of degradative cargo for each process is listed to the right. In macroautophagy, the microtubule associated protein LC3 is conjugated to the double membranes (outer and inner) of the autophagosome, while in LAP and LANDO, LC3 conjugation happens only on the cytosolic face of the single membrane of LAPosome/LANDOsomes. Autophagosomes engulf primarily cytosolic contents including mitochondria/ER with or without the help of selective autophagy receptors (selective or bulk autophagy, respectively). LAP and LANDO engulf extracellular material such as pathogens, apoptotic debris often via specialized phagocytic receptors. Endocytosis uptakes either extracellular bulk fluid phase cargo via the plasma membrane, or it can be receptor-mediated (selective). An early-to-late endosome switch coincides with a change in tubulovesicular morphology, increased acidification, swapping of Rab proteins (Rab5→Rab7) and membrane tethers (CORVET→HOPS), and formation of ILVs with the help of ESCRT complex. ILVs act as a sink for lysosomal hydrolases and cholesterol coming via the endocytic pathway, and can be secreted extracellularly as exosomes. In microautophagy, smaller cargo is directly internalized by the lysosomal membrane, which can include mitochondria-derived vesicles, micronucleus and lipid droplets. In CMA, KFERQ-motif containing proteins are bound to the chaperone protein Hsc70 and internalized by LAMP2A. Immature secretory granules undergo homotypic fusion to produce mature granules which are either secreted, undergo macrosecretophagy (autophagic degradation of secretory granules) or, in the crinophagy pathway, directly fuse with lysosomes to form crinosomes for degradation. Abbreviations: AP: autophagosome, EE: early endosome, Hsc70: Heat Shock Cognate 70 kDa, iSG: immature secretory granule, KFERQ: Lys-Phe-Glu-Arg-Gln, LANDO: LC3-associated endocytosis, LAP: LC3-associated phagocytosis, LD: lipid droplets, LE: late endosome, Lys: lysosome, MDV: mitochondria-derived vesicle, MN: micronucleus, mSG: mature secretory granule, MVB: multivesicular body, Ub: ubiquitin
Paper: Lysosome heterogeneity and diversity mapped through its distinct cellular functions. Indira Chavan, et al. Cell Mol Life Sci. 2025 Dec;82(1). PMC12575878, F1
Pathway figure: Lysosome serves as a cellular degradative endpoint
